EC 1.1.99.38: 2-deoxy-scyllo-inosamine dehydrogenase (AdoMet-dependent) (BRENDA)
Reaction: 2-deoxy-scyllo-inosamine + S-adenosyl-L-methionine = 3-amino-2,3-dideoxy-scyllo-inosose + 5'-deoxyadenosine + L-methionine
Class: Oxidoreductases > Acting on the CH-OH group of donors > With unknown physiological acceptors
Synonyms: BtrN, DOIA dehydrogenase
BRENDA pathways: kanamycin biosynthesis
KEGG pathways: Biosynthesis of secondary metabolites
MetaCyc pathways: paromamine biosynthesis II

Protein in Niallia circulans: btrN (Q8G907) [Yokoyama 2008, Yokoyama 2007, Grove 2010, Maiocco 2015, Goldman 2013]
Substrates and products in Niallia circulans: 2-deoxy-scyllo-inosamine + S-adenosyl-L-methionine -> 3-amino-2,3-dideoxy-scyllo-inosose + 5'-deoxyadenosine + L-methionine (radical S-adenosyl-L-methionine enzyme. Ketone formation is the rate-determining step in this reaction. Reaction involves formation of a 2-deoxy-scyllo-inosamine radical which can easily be converted to a highly reductive ketyl radical by deprotonation through proton-coupled electron transfer) [Yokoyama 2008]; 2-deoxy-scyllo-inosamine + S-adenosyl-L-methionine -> 3-amino-2,3-dideoxy-scyllo-inosose + 5'-deoxyadenosine + L-methionine (enzyme catalyzes the oxidation of 2-deoxy-scyllo-inosamine under strictly anaerobic conditions along with consumption of an equimolar amount of S-adenosyl-L-methionine to produce 5-deoxyadenosine, methionine, and 3-amino-2,3-dideoxy-scylloinososeReaction follows the ordered Bi Ter mechanism and S-adenosyl-L-methionine is the first substrate and 2-deoxy-scyllo-inosamine is the second. The hydrogen atom at C-3 of 2-deoxy-scyllo-inosamine is directly transferred to 5-deoxyadenosine to give the radical intermediate of 2-deoxy-scyllo-inosamine in a reversible hydrogen abstraction step) [Yokoyama 2007]; 2-deoxystreptamine + S-adenosyl-L-methionine -> ? + 5'-deoxyadenosine + L-methionine (14.4% of the rate with 2-deoxy-scyllo-inosamine) [Yokoyama 2007]; no substrates: 1D-chiro-inositol, 1L-chiro-inositol, muco-inositol, allo-inositol, D-glucose, D-glucosamine, D-xylose [Yokoyama 2007]; myo-inositol + S-adenosyl-L-methionine -> ? + 5'-deoxyadenosine + L-methionine (0.9% of the rate with 2-deoxy-scyllo-inosamine) [Yokoyama 2007]; scyllo-inositol + S-adenosyl-L-methionine -> ? + 5'-deoxyadenosine + L-methionine (3.3% of the rate with 2-deoxy-scyllo-inosamine) [Yokoyama 2007]; 2-deoxy-scyllo-inosamine + S-adenosyl-L-methionine -> 3-amino-2,3-dideoxy-scyllo-inosose + 5'-deoxyadenosine + L-methionine (product: when AdoMet and 2-deoxy-scyllo-inosamine are bound, reduction of the active site cluster in a pH dependent fashion allows for reductive cleavage of AdoMet, generating a 5'-deoxyadenosine radical,which can then abstract a hydrogen atom from the 2-deoxy-scyllo-inosamine substrate forming a 2-deoxy-scyllo-inosamine radical. The 2-deoxy-scyllo-inosamine radical has an estimated potential of -1.6 V, indicating that it could easily reduce either the auxiliary cluster or the AdoMet radical cluster itself) [Maiocco 2015]
Cofactors in Niallia circulans: Fe-S center (one [4Fe-4S] cluster per monomer, close interaction of both S-adenosyl-L-methione and 2-deoxy-scyllo-inosamine with the [4Fe-4S] cluster) [Yokoyama 2008]; Fe-S center (BtrNcontains a [4Fe-4S] cluster that delivers an electron to SAM, inducing its cleavage to the common intermediate in radical SAM reactions, the 5'-deoxyadenosyl 5'-radical. BtrN contains an additional [4Fe-4S] cluster, thought to bind in contact with the substrate to facilitate loss of the second electron in the two-electron oxidation) [Grove 2010]; [4Fe-4S]-center (the potential of both the AdoMet [4Fe-4S] radical and auxiliary clusters can be measured simultaneously. The AdoMet [4Fe-4S] radical cluster exhibits a midpoint potential of -510 mV, while the auxiliary cluster exhibits a midpoint potential of -765 mV) [Maiocco 2015]; [4Fe-4S]-center (cluster is implicated in substrate-radical oxidation) [Goldman 2013]
Metals and ions in Niallia circulans: Iron (close interaction of both S-adenosyl-L-methionine and 2-deoxy-scyllo-inosamine with the [4Fe-4S] cluster) [Yokoyama 2008]; Iron (BtrNcontains a [4Fe-4S] cluster that delivers an electron to SAM, inducing its cleavage to the common intermediate in radical SAM reactions, the 5'-deoxyadenosyl 5'-radical. BtrN contains an additional [4Fe-4S] cluster, thought to bind in contact with the substrate to facilitate loss of the second electron in the two-electron oxidation) [Grove 2010]
Inhibitors (-) in Niallia circulans: 2-deoxy-scyllo-inosamine (substrate inhibition) [Yokoyama 2007]
KM in Niallia circulans: 0.31 mM for S-adenosyl-L-methionine (pH 8.0, 28°C, EDTA-treated enzyme) [Yokoyama 2008]; 0.022 mM for 2-deoxy-scyllo-inosamine (pH 8.0, 28°C) [Yokoyama 2007]; 0.46 mM for S-adenosyl-L-methionine (pH 8.0, 28°C) [Yokoyama 2007]
kcat in Niallia circulans: 0.021 s-1 for S-adenosyl-L-methionine (pH 8.0, 28°C, EDTA-treated enzyme) [Yokoyama 2008]; 0.02 s-1 for S-adenosyl-L-methionine (pH 8.0, 28°C) [Yokoyama 2007]; 0.033 s-1 for 2-deoxy-scyllo-inosamine (pH 8.0, 28°C) [Yokoyama 2007]
Function in Niallia circulans: physiological function (gene disruption causes the interruption of the biosynthetic pathway between 2-deoxy-scyllo-inosamine and 2-deoxystreptamine. In vitro assay of the overexpressed enzyme reveals that the enzyme catalyzes the oxidation of 2-deoxy-scyllo-inosamine under strictly anaerobic conditions along with consumption of an equimolar amount of S-adenosyl-L-methionine to produce 5-deoxyadenosine, methionine, and 3-amino-2,3-dideoxy-scyllo-inosose) [Yokoyama 2007]
Crystal structure in Niallia circulans: analysis of electron paramagnetic resonance signals for free enzyme, the enzyme-S-adenosyl-L-methionine complex, and a rhombic signal presumably derived from the enzyme-S-adenosyl-L-methionine-substrate ternary complex show close interaction of both S-adenosyl-L-methione and 2-deoxy-scyllo-inosamine with the [4Fe-4S] cluster [Yokoyama 2008]; in complex with AdoMet and substrate, to 1.56 A resolution. Structure displays a modification to the core AdoMet radical fold, instead of the canonical (beta/alpha)6 architecture, BtrN displays a (beta5/alpha4) motif. An auxiliary [4Fe-4S] cluster in BtrN, thought to bind substrate, is instead implicated in substrate-radical oxidation [Goldman 2013]
Cloning in Niallia circulans: expression in Escherichia coli [Yokoyama 2007]
Names used in Niallia circulans: BtrN [Yokoyama 2008, Yokoyama 2007, Grove 2010, Goldman 2013]; DOIA dehydrogenase [Goldman 2013]

References:
[Yokoyama 2008] Yokoyama, K.; Ohmori, D.; Kudo, F.; Eguchi, T. Mechanistic study on the reaction of a radical SAM dehydrogenase BtrN by electron paramagnetic resonance spectroscopy (2008), Biochemistry, 47, 8950-8960.
[Yokoyama 2007] Yokoyama, K.; Numakura, M.; Kudo, F.; Ohmori, D.; Eguchi, T. Characterization and mechanistic study of a radical SAM dehydrogenase in the biosynthesis of butirosin (2007), J. Am. Chem. Soc., 129, 15147-15155.
[Grove 2010] Grove, T.L.; Ahlum, J.H.; Sharma, P.; Krebs, C.; Booker, S.J. A consensus mechanism for radical SAM-dependent dehydrogenation? BtrN contains two [4Fe-4S] clusters (2010), Biochemistry, 49, 3783-3785.
[Maiocco 2015] Maiocco, S.J.; Grove, T.L.; Booker, S.J.; Elliott, S.J. Electrochemical resolution of the [4Fe-4S] centers of the AdoMet radical enzyme BtrN: evidence of proton coupling and an unusual, low-potential auxiliary cluster (2015), J. Am. Chem. Soc., 137, 8664-8667.
[Goldman 2013] Goldman, P.J.; Grove, T.L.; Booker, S.J.; Drennan, C.L. X-ray analysis of butirosin biosynthetic enzyme BtrN redefines structural motifs for AdoMet radical chemistry (2013), Proc. Natl. Acad. Sci. USA, 110, 15949-15954.